Organism: Homo sapiens
EC: 3.6.5.-
Location: Cytoplasmic
General function: Involved in structural molecule activity
Specific function: Tubulin is the major constituent of microtubules. It binds two moles of GTP, one at an exchangeable site on the beta chain and one at a non-exchangeable site on the alpha-chain
Domains: Tubulin (PF00091), Tubulin_C (PF03953)

Associated metabolites
Guanosine triphosphate

Gene Ontology
Component: microtubule; macromolecular complex; protein complex
Function: guanyl nucleotide binding; gtpase activity; structural molecule activity; gtp binding; guanyl ribonucleotide binding; binding; nucleoside-triphosphatase activity; purine nucleotide binding; pyrophosphatase activity; hydrolase activity, acting on acid anhydrides, in phosphorus-containing anhydrides; hydrolase activity, acting on acid anhydrides; hydrolase activity; catalytic activity; nucleotide binding
Process: protein complex assembly; cellular process; cellular component organization or biogenesis; cellular component organization; cellular component assembly; macromolecular complex assembly; cellular protein complex assembly; microtubule-based process; microtubule-based movement; protein polymerization

References
PMID 15489334, PMID 19690332, PMID 17924679, PMID 15057823, PMID 19524510, PMID 9465305

Protein: Tubulin alpha-3C/D chain (gene TUBA3C, UniProt Q13748, HMDBP08596, locus 13q11); also called Alpha-tubulin 2, Alpha-tubulin 3C/D, Tubulin alpha-2 chain